prostamide/prostaglandin F2alpha synthase
Rhea reaction RHEA:28214

Enzyme classification: EC 1.11.1.20, prostamide/prostaglandin F2alpha synthase
Equation: prostaglandin H2 + [thioredoxin]-dithiol = prostaglandin F2alpha + [thioredoxin]-disulfide
Left side:
- prostaglandin H2 [prostaglandin H2(1−)]: CHEBI:57405; formula C20H31O5, charge -1; SMILES CCCCC[C@H](O)/C=C/[C@@H]1[C@@H](C/C=C\CCCC(=O)[O-])[C@@H]2C[C@H]1OO2
- [thioredoxin]-dithiol: GENERIC:10698; reactive part L-cysteine residue (CHEBI:29950, position n); reactive part L-cysteine residue (CHEBI:29950, position n+3)
Right side:
- prostaglandin F2alpha [prostaglandin F2α(1−)]: CHEBI:57404; formula C20H33O5, charge -1; SMILES CCCCC[C@H](O)/C=C/[C@@H]1[C@@H](C/C=C\CCCC(=O)[O-])[C@@H](O)C[C@H]1O
- [thioredoxin]-disulfide: GENERIC:10700; reactive part L-cystine residue (CHEBI:50058, position n/n+3)
Reaction SMILES (left to right): CCCCC[C@H](O)/C=C/[C@@H]1[C@@H](C/C=C\CCCC(=O)[O-])[C@@H]2C[C@H]1OO2.*N[C@@H](CS)C(*)=O.*N[C@@H](CS)C(*)=O>>CCCCC[C@H](O)/C=C/[C@@H]1[C@@H](C/C=C\CCCC(=O)[O-])[C@@H](O)C[C@H]1O.*N[C@@H](CSSC[C@H](N*)C(*)=O)C(*)=O
Status: approved, chemically balanced.
Cross-references: KEGG R09506; MetaCyc RXN-12122

Enzymes curated in Swiss-Prot (11 proteins, 11 organisms):
- Mus musculus (Mouse): Prxl2b, Prostamide/prostaglandin F synthase (Q9DB60; experimental; PMID:18006499)
- Sus scrofa (Pig): PRXL2B, Prostamide/prostaglandin F synthase (A9CQL8; experimental; PMID:18006499)
- Aquarana catesbeiana (American bullfrog) (Rana catesbeiana): prxl2b, Prostamide/prostaglandin F synthase (C1C416; by similarity)
- Bos taurus (Bovine): PRXL2B, Prostamide/prostaglandin F synthase (Q58CY6; by similarity)
- Danio rerio (Zebrafish) (Brachydanio rerio): prxl2b, Prostamide/prostaglandin F synthase (Q6NV24; by similarity)
- Homo sapiens (Human): PRXL2B, Prostamide/prostaglandin F synthase (Q8TBF2; by similarity)
- Pongo abelii (Sumatran orangutan) (Pongo pygmaeus abelii): PRXL2B, Prostamide/prostaglandin F synthase (Q5R7S9; by similarity)
- Rattus norvegicus (Rat): Prxl2b, Prostamide/prostaglandin F synthase (D3ZVR7; by similarity)
- Salmo salar (Atlantic salmon): prxl2b, Prostamide/prostaglandin F synthase (B5X9L9; by similarity)
- Xenopus laevis (African clawed frog): prxl2b, Prostamide/prostaglandin F synthase (Q6AZG8; by similarity)
- Xenopus tropicalis (Western clawed frog) (Silurana tropicalis): prxl2b, Prostamide/prostaglandin F synthase (Q28IJ3; by similarity)

Literature: PMID:20950588, PMID:18006499
